MNXR202243: reaction in the MetaNetX namespace

Reaction: acetyl-CoA + N-terminal L-leucyl-[protein] = N-terminal N(alpha)-acetyl-L-leucyl-[protein] + CoA
Not balanced or not checked.
Compounds:
- acetyl-CoA (MNXM1104266; chebi:57288), C23H34N7O17P3S, charge -4, SMILES CC(=O)SCCNC(=O)CCNC(=O)[C@H](O)C(C)(C)COP(=O)([O-])OP(=O)([O-])OC[C@H]1O[C@@H](N2C=NC3=C2N=CN=C3N)[C@H](O)[C@@H]1OP(=O)([O-])[O-]
- N-terminal L-leucyl-[protein] (MNXM1563406; rheaG:18497)
- N-terminal N(alpha)-acetyl-L-leucyl-[protein] (MNXM1563407; rheaG:18498)
- CoA (MNXM727276; chebi:57287), C21H32N7O16P3S, charge -4, SMILES CC(C)(COP(=O)([O-])OP(=O)([O-])OC[C@H]1O[C@@H](N2C=NC3=C2N=CN=C3N)[C@H](O)[C@@H]1OP(=O)([O-])[O-])[C@@H](O)C(=O)NCCC(=O)NCCS

The same reaction in each source database:
- Rhea 75243: N-terminal L-leucyl-[protein] + acetyl-CoA = N-terminal N(alpha)-acetyl-L-leucyl-[protein] + CoA + H(+)
